Ortholog: adenosylhomocysteine nucleosidase
KEGG ortholog K01243
Symbol: mtnN, mtn, pfs
EC: 3.2.2.9

[Reactions catalysed]
S-Adenosyl-L-homocysteine + H2O <=> S-Ribosyl-L-homocysteine + Adenine (R00194)
5'-Methylthioadenosine + H2O <=> Adenine + 5-Methylthio-D-ribose (R01401)

[Pathways]
Cysteine and methionine metabolism (map00270)
Metabolic pathways (map01100)
Biosynthesis of amino acids (map01230)

[Modules]
Methionine salvage pathway (M00034)
Cysteine biosynthesis, methionine => cysteine (M00609)

[Functional classification]
Enzymes > 3. Hydrolases > 3.2  Glycosylases > 3.2.2  Hydrolysing N-glycosyl compounds > 3.2.2.9  adenosylhomocysteine nucleosidase

[Genes in model organisms]
Escherichia coli K-12 MG1655: mtn
Bacillus subtilis subsp. subtilis 168: mtn
Mycobacterium tuberculosis H37Rv: mtn

[Cross-references]
COG: COG0775
GO: 0008782

[References]
Cornell KA and Riscoe MK. Cloning and expression of Escherichia coli 5'-methylthioadenosine/S-adenosylhomocysteine nucleosidase: identification of the pfs gene product. Biochim Biophys Acta 1396:8-14 (1998) PMID:9524204
